phosphatidylinositol 4-phosphate 5-kinase (phosphatidylinositol 4-phosphate 5-kinase 1, PIP5K1, UniProt Q56YP2)

Organism: Arabidopsis thaliana
EC: 2.7.1.68

Function:
Phosphatidylinositol 4-phosphate 5-kinase is an enzyme localized to the cell membrane that catalyzes a reaction in the D-myo-inositol (1,4,5)-trisphosphate biosynthesis pathway whereby a 1-phosphatidyl-1D-myo-inositol 4-phosphate is converted into a 1-phosphatidyl-1D-myo-inositol 4,5-bisphosphate. In Arabidopsis thaliana, there appears to be several different genes that encodes this enzyme (PIP5K1 to PIP5K11).

Reactions catalysed:
1-phosphatidyl-1D-myo-inositol 4-phosphate + Adenosine triphosphate => 1-phosphatidyl-1D-myo-inositol 4,5-bisphosphate + Adenosine diphosphate + Hydrogen Ion